Organism: Homo sapiens
Cofactors: Zinc
EC: 2.7.1.26

Reactions catalysed
Adenosine triphosphate + Riboflavin => Adenosine diphosphate + Flavin Mononucleotide

Function
Catalyzes the phosphorylation of riboflavin (vitamin B2) to form flavin-mononucleotide (FMN).

Enzyme or complex: Riboflavin kinase (RFK, UniProt Q969G6)